PAC-1
Type: chemical
Organism: Homo sapiens
Identifier: CID:6851947

Targets:
- PAC-1 (chemical) up-regulates CASP3 by chemical activation. Other